Pathway figure: Promising research direction for colorectal cancer immunotherapy: The regulatory mechanism of CCL5 in colorectal cancer
Paper: A promising research direction for colorectal cancer immunotherapy: The regulatory mechanism of CCL5 in colorectal cancer. Yuansen Li, et al. Front Oncol. 2022;12:1020400. PMC9664061, F1
Possible Homo sapiens genes, matched automatically to the figure's text: TNF, CCL5, CCR1, CTNNB1, MSC, STAT3, TAM, CXCL10
Possible Mus musculus genes, matched automatically to the figure's text: Tnf, Ccl5, Ccr1, Ctnnb1, Msc, Stat3, Cxcl10

Caption: Tumor-associated macrophages (TAMs) promote immune escape by secreting CCL5. CCL5-deficient transgenic mice may further promote the aggregation of CD8+ T cells to tumor sites in CRC mouse models by inducing reduced expression of S100a9 (S100 calcium-binding protein A9) in CD11bhiF4/80 low tumor-associated macrophages. Higher levels of CCL5 expression in colon tumor cells promote apoptosis of CD8+ T cells and increase infiltration of regulatory T cells (Tregs). Increased secretion of CCL5 by TNF-α-stimulated mesenchymal stem cells (MSCs) can be accomplished by further activation of the epithelial-mesenchymal transition (EMT) process via the CCL5/CCR1/β-catenin/Slug pathway. Overexpression of chemokines CCL5 and CXCL10 in CRC cells lacking DNA mismatch repair (d MMR) recruited and activated systemic CD8+ T cells further selectively to enter and further exert anti-tumor immune effects.
